Reaction: 1,2-Diacyl-sn-glycerol(20:5(5Z,8Z,11Z,14Z,17Z)/20:5(5Z,8Z,11Z,14Z,17Z)) (MNXM1091561) + Phosphatidylethanolamine(18:0/20:5(5Z,8Z,11Z,14Z,17Z)) (MNXM1093873) = Triacylglycerol (20:5(5Z,8Z,11Z,14Z,17Z)/20:5(5Z,8Z,11Z,14Z,17Z)/20:5(5Z,8Z,11Z,14Z,17Z)) (MNXM1094232) + 1-octadecanoyl-sn-glycero-3-phosphoethanolamine (MNXM722840)
Not balanced or not checked.

The same reaction in each source database:
- BiGG: 1-Acyl-sn-glycero-3-phosphoethanolamine (n-C18:0) + Triacylglycerol (20:5(5Z,8Z,11Z,14Z,17Z)/20:5(5Z,8Z,11Z,14Z,17Z)/20:5(5Z,8Z,11Z,14Z,17Z)) = 1,2-Diacyl-sn-glycerol(20:5(5Z,8Z,11Z,14Z,17Z)/20:5(5Z,8Z,11Z,14Z,17Z)) + Phosphatidylethanolamine(18:0/20:5(5Z,8Z,11Z,14Z,17Z))

Names: Phospholipid: diacylglycerol acyltransferase (20:5(5Z,8Z,11Z,14Z,17Z)/20:5(5Z,8Z,11Z,14Z,17Z)/20:5(5Z,8Z,11Z,14Z,17Z))

Source identifiers: BiGG PLDAGAT_EPA_EPA_EPA_PE_12_c
MetaNetX MNXR161126
